A compound

Properties
Formula: C15H18N2O8S
Exact mass: 386.0784
Mol weight: 386.38

Reactions
(7R)-7-(5-Carboxy-5-oxopentanoyl)aminocephalosporinate + Hydrogen peroxide <=> this compound + CO2 + H2O (R07401)
this compound + H2O <=> 7-Aminocephalosporanic acid + Glutarate (R07402, EC 3.5.1.93)

Pathways
Penicillin and cephalosporin biosynthesis (map00311)
Biosynthesis of secondary metabolites (map01110)

The compound described above: (7R)-7-(4-Carboxybutanamido)cephalosporanate
KEGG compound C15666
Also called: 7-Glutarylaminocephalosporanate

Cross-references
PubChem: 17396655
ChEBI: 41425
PDB-CCD: CEN[PDBj]
NIKKAJI: J431.584G
